An enzyme

Reaction
- ATP + 4-amino-2-methyl-5-(phosphooxymethyl)pyrimidine = ADP + 4-amino-2-methyl-5-(diphosphooxymethyl)pyrimidine

Reactions in KEGG
- ATP + 4-Amino-2-methyl-5-(phosphooxymethyl)pyrimidine <=> ADP + 4-Amino-5-hydroxymethyl-2-methylpyrimidine diphosphate (R04509)

Substrates
- ATP; 4-amino-2-methyl-5-(phosphooxymethyl)pyrimidine

Products
- ADP; 4-amino-2-methyl-5-(diphosphooxymethyl)pyrimidine

Pathways
- Thiamine metabolism (map00730)
- Metabolic pathways (map01100)

The enzyme described above: phosphooxymethylpyrimidine kinase
EC 2.7.4.7
Class: Transferases > Transferring phosphorus-containing groups > Phosphotransferases with a phosphate group as acceptor
Systematic name: ATP:4-amino-2-methyl-5-(phosphooxymethyl)pyrimidine phosphotransferase
Also called: hydroxymethylpyrimidine phosphokinase; ATP:4-amino-2-methyl-5-phosphooxymethylpyrimidine phosphotransferase; ATP:(4-amino-2-methylpyrimidin-5-yl)methyl-phosphate phosphotransferase; phosphomethylpyrimidine kinase

Orthologs
- hydroxymethylpyrimidine kinase / phosphomethylpyrimidine kinase / thiamine-phosphate diphosphorylase (thiDN, K21219)
- hydroxymethylpyrimidine/phosphomethylpyrimidine kinase / thiaminase (THI20, K00877): budding yeast THI20, THI21
- hydroxymethylpyrimidine/phosphomethylpyrimidine kinase (thiD, K00941): E. coli thiD
- hydroxymethylpyrimidine kinase / phosphomethylpyrimidine kinase / thiamine-phosphate diphosphorylase (thiDE, K14153): Arabidopsis TH1

History
- EC 2.7.4.7 created 1965, modified 2016

References
- Lewin LM and Brown GM. The biosynthesis of thiamine. III. Mechanism of enzymatic formation of the pyrophosphate ester of 2-methyl-4-amino-5-hydroxymethylpyrimidine. J Biol Chem 236:2768-2771 (1961)
